Reaction: beta-D-Glucose 1-phosphate <-> beta-D-Glucose 6-phosphate (SABIO-RK)

Escherichia coli: phosphoglucosamine mutase (EC 5.4.2.10), glmM (P31120). Source: Reaction mechanism of phosphoglucosamine mutase from Escherichia coli (PMID 10231382).
  beta-D-Glucose 1-phosphate => beta-D-Glucose 6-phosphate; cofactor Glucose 1,6-diphosphate; rate law Ping Pong Bi Bi; recombinant; pH 8, 37 °C; Vmax 1.167e-07 mol s^-1 g^-1, Km(Glucose 1,6-diphosphate) 0.0005 M, Km(beta-D-Glucose 1-phosphate) 0.00065 M, kcat 0.0055 s^-1, concentration(unknown compound) 0.04 mg/ml
  beta-D-Glucose 1-phosphate => beta-D-Glucose 6-phosphate; cofactor Glucose 1,6-diphosphate
Escherichia coli: beta-phosphoglucomutase (EC 5.4.2.6), ycjU (P77366). Source: Discovery of a Kojibiose Phosphorylase in Escherichia coli K-12 (PMID 29684280).
  beta-D-Glucose 1-phosphate => beta-D-Glucose 6-phosphate; activated by alpha-D-Glucose 1,6-bisphosphate; rate law Michaelis-Menten; recombinant; 30 °C; concentration(unknown compound) 1e-07 M, kcat 21 ± 1 s^-1, kcat/Km(beta-D-Glucose 1-phosphate) 1.1e+06 ± 1e+05 M^-1 s^-1, Km(beta-D-Glucose 1-phosphate) 1.8e-05 ± 1e-06 M, concentration(alpha-D-Glucose 1,6-bisphosphate) 0.0001 M, concentration(beta-D-Glucose 1-phosphate) 0 to 0.01 M
  beta-D-Glucose 1-phosphate => beta-D-Glucose 6-phosphate; activated by alpha-D-Glucose 1,6-bisphosphate
  beta-D-Glucose 1-phosphate => beta-D-Glucose 6-phosphate; activated by Mg2+, alpha-D-Glucose 1,6-bisphosphate; recombinant; 30 °C; concentration(beta-D-Glucose 1-phosphate) 0.0001 M, Activation constant(Mg2+) 0.000135 ± 2e-06 M, concentration(alpha-D-Glucose 1,6-bisphosphate) 5e-05 M, concentration(Mg2+) 0 to 0.01 M, concentration(unknown compound) 2e-07 M
Euglena gracilis: beta-phosphoglucomutase (EC 5.4.2.6). Source: Metabolism of trehalose in Euglena gracilis. Partial purification and some properties of phosphoglucomutase acting on beta-glucose 1-phosphate (PMID 4212162).
  beta-D-Glucose 1-phosphate => beta-D-Glucose 6-phosphate; cofactor Mg2+, beta-D-Glucose 1,6-bisphosphate; pH 7, 37 °C; Km(beta-D-Glucose 1,6-bisphosphate) 5e-07 M, concentration(Mg2+) 0.005 M, concentration(beta-D-Glucose 1,6-bisphosphate) 0 to 6e-06 M, concentration(beta-D-Glucose 1-phosphate) 0.025 M
  beta-D-Glucose 1-phosphate => beta-D-Glucose 6-phosphate; cofactor beta-D-Glucose 1,6-bisphosphate, Mg2+; pH 7, 37 °C; concentration(beta-D-Glucose 1-phosphate) 0.025 M, concentration(Mg2+) 0 to 0.005 M, Km(Mg2+) 4.8e-05 to 0.000193 M, concentration(beta-D-Glucose 1,6-bisphosphate) 6e-06 M
  beta-D-Glucose 1-phosphate => beta-D-Glucose 6-phosphate; cofactor beta-D-Glucose 1,6-bisphosphate, Mg2+
Lactococcus lactis subsp. lactis: beta-phosphoglucomutase (EC 5.4.2.6).
  beta-D-Glucose 1-phosphate => beta-D-Glucose 6-phosphate; rate law Michaelis-Menten; recombinant; pH 7, 25 °C; kcat 17.1 ± 0.6 s^-1, concentration(Mg2+) 0 to 0.0012 M, concentration(beta-D-Glucose 1-phosphate) 5e-05 M, Km(Mg2+) 0.00027 ± 2e-05 M, concentration(alpha-D-Glucose 1,6-bisphosphate) 5e-05 M, concentration(unknown compound) 2e-08 M
  beta-D-Glucose 1-phosphate => beta-D-Glucose 6-phosphate; rate law Ping Pong Bi Bi; recombinant; pH 7, 25 °C; concentration(alpha-D-Glucose 1,6-bisphosphate) 5e-05 M, Km(beta-D-Glucose 1-phosphate) 1.46e-05 ± 5e-07 M, concentration(unknown compound) 4e-09 M, concentration(beta-D-Glucose 1-phosphate) 5e-05 M, Km(alpha-D-Glucose 1,6-bisphosphate) 2e-05 M, kcat 17.1 ± 0.6 s^-1
  beta-D-Glucose 1-phosphate => beta-D-Glucose 6-phosphate; rate law Ping Pong Bi Bi; recombinant; pH 7, 25 °C; concentration(unknown compound) 4e-09 M, concentration(beta-D-Glucose 1-phosphate) 1e-06 to 0.0001 M, Km(alpha-D-Glucose 1,6-bisphosphate) 2e-05 M, concentration(alpha-D-Glucose 1,6-bisphosphate) 3e-05 to 0.0001 M, kcat 17 s^-1
  beta-D-Glucose 1-phosphate => beta-D-Glucose 6-phosphate; rate law Ping Pong Bi Bi; recombinant; pH 7, 25 °C; concentration(alpha-D-Fructose 1,6-bisphosphate) 0.00015 to 0.001 M, concentration(unknown compound) 4e-09 M, Km(alpha-D-Fructose 1,6-bisphosphate) 0.0001 M, concentration(beta-D-Glucose 1-phosphate) 2e-06 to 0.0001 M, kcat 17 s^-1
  beta-D-Glucose 1-phosphate => beta-D-Glucose 6-phosphate; rate law Ping Pong Bi Bi; recombinant; pH 7, 25 °C; concentration(Acetyl phosphate) 0.0003 to 0.0032 M, concentration(unknown compound) 4e-09 M, concentration(beta-D-Glucose 1-phosphate) 5e-05 M, kcat 16.6 ± 0.3 s^-1, Km(Acetyl phosphate) 0.0008 ± 3e-05 M
Lactococcus lactis subsp. lactis: beta-phosphoglucomutase (EC 5.4.2.6), pgmB (P71447). Source: Analysis of the substrate specificity loop of the HAD superfamily cap domain (PMID 15005616).
  beta-D-Glucose 1-phosphate => beta-D-Glucose 6-phosphate; rate law Michaelis-Menten; recombinant; pH 7, 25 °C; kcat 17.6 ± 0.6 s^-1, concentration(unknown compound) 5e-07 to 2.5e-06 M, Km(beta-D-Glucose 1-phosphate) 4.6e-06 ± 5e-07 M, kcat/Km(beta-D-Glucose 1-phosphate) 3.7e+06 M^-1 s^-1
  beta-D-Glucose 1-phosphate => beta-D-Glucose 6-phosphate
Lactococcus lactis subsp. lactis: beta-phosphoglucomutase (EC 5.4.2.6), pgmB (P71447). Source: Catalytic cycling in beta-phosphoglucomutase: a kinetic and structural analysis (PMID 15996095).
  beta-D-Glucose 1-phosphate => beta-D-Glucose 6-phosphate; cofactor Mg2+; rate law Michaelis-Menten; recombinant; pH 7, 25 °C; concentration(unknown compound) 1e-05 M, concentration(beta-D-Glucose 1-phosphate) 0.0005 M, kcat 0.83 ± 0.01 s^-1, Km(beta-D-Glucose 1-phosphate) 0.0004 ± 4e-05 M
Lactococcus lactis subsp. lactis: beta-phosphoglucomutase (EC 5.4.2.6), pgmB (P71447). Source: Conformational cycling in beta-phosphoglucomutase catalysis: reorientation of the beta-D-glucose 1,6-(Bis)phosphate intermediate (PMID 16784233).
  beta-D-Glucose 1-phosphate => beta-D-Glucose 6-phosphate; activated by beta-D-Glucose 1,6-bisphosphate; rate law Ping Pong Bi Bi; recombinant; pH 7, 25 °C; concentration(beta-D-Glucose 1-phosphate) 2.45e-05 to 0.000245 M, concentration(beta-D-Glucose 1,6-bisphosphate) 3e-06 to 2e-05 M, Km(beta-D-Glucose 1-phosphate) 4.9e-05 ± 4e-06 M, concentration(unknown compound) 1e-09 M, kcat 177 ± 9 s^-1, Km(beta-D-Glucose 1,6-bisphosphate) 6.5e-06 ± 7e-07 M
Lactococcus lactis subsp. lactis: beta-phosphoglucomutase (EC 5.4.2.6), pgmB (P71447). Source: Analysis of the structural determinants underlying discrimination between substrate and solvent in beta-phosphoglucomutase catalysis (PMID 19154134).
  beta-D-Glucose 1-phosphate => beta-D-Glucose 6-phosphate; rate law Michaelis-Menten; recombinant; pH 7, 25 °C; kcat 175 ± 5 s^-1, Km(beta-D-Glucose 1-phosphate) 3.1e-05 ± 2e-06 M, kcat/Km(beta-D-Glucose 1-phosphate) 6e+06 M^-1 s^-1
  beta-D-Glucose 1-phosphate => beta-D-Glucose 6-phosphate
Neisseria meningitidis: beta-phosphoglucomutase (EC 5.4.2.6). Source: Analysis of the structural determinants underlying discrimination between substrate and solvent in beta-phosphoglucomutase catalysis (PMID 19154134).
  beta-D-Glucose 1-phosphate => beta-D-Glucose 6-phosphate; rate law Michaelis-Menten; recombinant; pH 7, 25 °C; kcat 20 ± 2 s^-1, kcat/Km(beta-D-Glucose 1-phosphate) 8e+06 M^-1 s^-1, Km(beta-D-Glucose 1-phosphate) 2.6e-06 ± 3e-07 M